# mta regulon

Organism: Bacillus subtilis 168
Source: SubtiWiki

transcriptional activator (MerR family)

Activated targets (9):
- ydfK (BSU_05450), unknown
Operon blt-bltD
  - blt (BSU_26590), spermidine-efflux transporter
  - bltD (BSU_26600), spermidine/ spermine acetyltransferase
Operon bmr-bmrR
  - bmr (BSU_24010), multidrug-efflux transporter
  - bmrR (BSU_24020), transcriptional activator (MerR family)
- mta (BSU_36600), transcriptional activator (MerR family)
Operon ymfD-ymfF-ymfH
  - ymfD (BSU_16825), bacillibactin exporter
  - ymfF (BSU_16845), unknown
  - ymfH (BSU_16860), unknown

Regulator gene: transcriptional regulator regulating efflux transporters synthesis (Fur-independent bacillibactin export)
Function: regulation of multidrug-efflux transporter genes
Locus: BSU_36600
